A KEGG ortholog group

## Reactions catalysed
- Benzoyl-CoA + Reduced ferredoxin + 2 ATP + 2 H2O <=> Cyclohexa-1,5-diene-1-carbonyl-CoA + Oxidized ferredoxin + 2 Orthophosphate + 2 ADP (R02451)

## Pathways
- Benzoate degradation (map00362)
- Metabolic pathways (map01100)
- Microbial metabolism in diverse environments (map01120)
- Degradation of aromatic compounds (map01220)

## Modules
- Benzoyl-CoA degradation, benzoyl-CoA => 3-hydroxypimeloyl-CoA (M00541)

## Functional classification
- Enzymes > 1. Oxidoreductases > 1.3  Acting on the CH-CH group of donors > 1.3.7  With an iron-sulfur protein as acceptor > 1.3.7.8  benzoyl-CoA reductase

The ortholog described above: benzoyl-CoA reductase subunit C
KEGG ortholog K04112
Symbol: bcrC, badD
EC: 1.3.7.8

## Cross-references
- COG: COG1775
- GO: 0018522

## References
- Boll M and Fuchs G. Benzoyl-coenzyme A reductase (dearomatizing), a key enzyme of anaerobic aromatic metabolism. ATP dependence of the reaction, purification and some properties of the enzyme from Thauera aromatica strain K172. Eur J Biochem 234:921-33 (1995) PMID:8575453
- Breese K et al. Genes coding for the benzoyl-CoA pathway of anaerobic aromatic metabolism in the bacterium Thauera aromatica. Eur J Biochem 256:148-54 (1998) PMID:9746358
